ZNF354A (Homo sapiens): relations recorded in Comparative Toxicogenomics Database
Pathway Commons computed the links between genes from records about chemicals. Many just mean that two genes share a chemical or a treatment in the cited papers.

ZNF354A has its expression controlled by PPARA [PMID 19710929]; TGFB1 [PMID 30165855].
ZNF354A is affected by (-)-epigallocatechin 3-gallate [PMID 22079256]; 17beta-estradiol [PMID 30165855]; Enterolactone [PMID 19167446]; N(alpha)-methyl-L-tryptophan [PMID 31054353]; aflatoxin M1 [PMID 30928695]; benzo[a]pyrene [PMID 27901495]; coumestrol [PMID 19167446]; crocidolite asbestos [PMID 29523930]; cyclosporin A [PMID 20106945, 25562108]; doxorubicin [PMID 29803840]; ethyl methanesulfonate [PMID 23649840]; formaldehyde [PMID 20655997]; geraniol [PMID 27683099]; hydrogen peroxide [PMID 18951874]; phenobarbital [PMID 19159669]; pirinixic acid [PMID 19710929]; potassium chromate [PMID 22079256]; sodium arsenite [PMID 34032870]; sulindac [PMID 11906190]; theophylline [PMID 18951874]; urethane [PMID 28818685]; valproic acid [PMID 29154799].